Integrated stress response (ISR) and senescence-associated secretory phenotype (SASP) in stem cell fate decisions
The Yin–Yang of Stress and Senescence: Integrated Stress Response and SASP Crosstalk in Stem Cell Fate, Regeneration, and Disease. Douglas M. Ruden, et al. Biocell. 2026;50(1). PMC12952897, F1

The integrated stress response (ISR) and senescence-associated secretory phenotype (SASP) in stem cell fate decisions. (a) ISR pathway. The four principal stress-sensing kinases—PERK (ER stress), GCN2 (amino acid deprivation), PKR (viral dsRNA), and HRI (oxidative stress/heme depletion)—converge to phosphorylate eIF2α, leading to global translational repression but selective translation of ATF4, ATF5, and CHOP. These transcription factors regulate adaptive or apoptotic programs that determine stem cell survival and lineage fate. (b) Stem cell stress outcomes. ISR activity influences diverse stem cell compartments, including hematopoietic stem cells (HSCs), neural stem cells (NSCs), and epithelial stem cells (epidermal/intestinal). Protective outcomes are represented by a shield icon, denoting preservation of healthy stem cells and regenerative potential. Detrimental outcomes are represented by a target icon, indicating selective elimination of malignant or senescent cells. Disease contexts associated with each compartment are illustrated: bone marrow failure and leukemia stem cells (HSCs), neurodegeneration and repair (NSCs), and epithelial regeneration or cancer (epithelial stem cells). (c) SASP pathway. Genotoxic stress—arising intrinsically within the cell or extrinsically from the microenvironment—activates DNA damage sensors that signal through p53. Early responses include cell cycle arrest and transient SASP suppression, promoting senescent arrest and acute alarm signaling. Over time, unresolved stress drives the full SASP program, characterized by chronic secretion of cytokines, growth factors, and proteases. This late-stage SASP fuels pathological outcomes that parallel the stem cell fates in (b), including bone marrow failure, neurodegeneration, and tumorigenesis. Together, panels (a–c) illustrate how ISR and SASP form a coupled Yin–Yang regulatory system that guides stem cell adaptation versus degeneration across development, aging, and disease. Abbreviations: integrated stress response (ISR); senescence-associated secretory phenotype (SASP); eukaryotic initiation factor 2 alpha (eIF2α), Protein Kinase RNA-Like ER Kinase (PERK), General control nonderepressible 2 (GCN2), protein kinase R (PKR), heme-regulated inhibitor (HRI), activating transcription factor 4,5 (ATF4,5), C/EBP Homologous Protein (CHOP), neural stem cell (NSC), intestinal stem cell (ISC), epithelial stem cell (EpSC), p53 kinase (p53)

Text mining of the figure suggests these Homo sapiens genes: EIF2A, ATF4, ATF5
Text mining of the figure suggests these Mus musculus genes: Eif2a, Atf4, Atf5
